N-(3,4-Dichlorophenyl)-malonamate
KEGG compound C04205

Properties
- Formula: C9H7Cl2NO3
- Exact mass: 246.9803
- Mol weight: 248.0628

Reactions
- Malonyl-CoA + 3,4-Dichloroaniline <=> CoA + N-(3,4-Dichlorophenyl)-malonamate (R04050, EC 2.3.1.114)

Cross-references
- PubChem: 6878
- ChEBI: 17318 49101
- 3DMET: B00690
- NIKKAJI: J2.747.645G
